ZDB-PUB-190611-2
Organism: Danio rerio
Type: Gene Ontology causal activity model

Activities:
1. activity of agrp [PMID 31178320]
   is causally upstream of or within, positive effect (+) feeding behavior [PMID 31178320]

2. activity of asip2b [PMID 31178320]
   is causally upstream of or within not feeding behavior [PMID 31178320]

3. activity of asip2b [PMID 31178320]
   is causally upstream of or within step 4 (negative regulation of cortisol secretion) [PMID 31178320]

4. negative regulation of cortisol secretion
   part of: multicellular organismal response to stress [PMID 31178320]

Gene products: agrp, asip2b